Curated chemical-gene interactions, Comparative Toxicogenomics Database
Organism: organism not stated

The compound results in decreased activity of protein:
- HDAC1, HDAC2, HDAC4, HDAC6 (PMID 25699604)

Effects on cell and tissue processes:
- the compound results in decreased histone deacetylase activity (PMID 21634430, 21650221)

Compound: romidepsin (MeSH C087123)
